lutein biosynthesis

Organism: Arabidopsis thaliana
Source: AraCyc 15.0

Identifier: PWY-5947
Pathway class: C40 Carotenoid Biosynthesis
Linked pathways: δ-carotene -> δ-carotene biosynthesis
Evidence: experimental
References: PMID 16492736

Summary:
General information: 

Carotenoids with cyclic ends are integral constituents of plants, algae and cyanobacteria photosynthetic reaction centers. Animals, including humans, cannot synthesize carotenoids, although they are an essential source of retinoids and vitamin A. These isoprenoids pigments are lipid-soluble and are involved in a variety of functions including: protection against photooxidative stress through energy-dissipation of excess light absorbed by the antenna pigments; light-harvest for photosynthesis; the prominent lutein, as well as zeaxanthin, are involved in the reduction of cataract and macular degeneration; others are exploited as coloring agents in flowers and fruits to attract pollinators (and in industry as food colorant) and agents of seed dispersal; finally they are precursors for the plant growth hormone abscisic acid and vitamin A (for a succinct review of the applications of carotenoids, see [PMID 15012246]).

Carotenoids are C40 isoprenoids which consist of eight isoprene units and can be divided in two major groups: carotene and xanthophylls. Carotenes are linear or cyclized hydrocarbons such as lycopene, α-carotene and β-carotene. Xanthophylls are oxygenated derivatives (epoxy, keto or hydroxyl groups) of carotenes; for example: lutein, zeaxanthin. The carotenoid composition varies from species to species; the concentration and composition of xanthophylls are affected by light intensity and the accumulation of specific carotenoids in fruit and flower chromoplasts is a highly, developmentally regulated process [PMID 12232210, 8485401]. Important carotenoids variations are observed during fruit ripening (for review, see [PMID 10205893]). Higher plant chloroplasts typically accumulate lutein, β-carotene, violaxanthin and neoxanthin in the thylakoid membrane-bound photosystems [PMID 1885603]. β-Carotene is generally found in the reaction center where it plays a critical photoprotective role by quenching triplet chlorophyll and singlet oxygen, and can undergo rapid degradation during photooxidation. Adjacent to the reaction centers, in the core complex proteins, β-carotene and lutein can be found [PMID 1885603, 8444169]. Finally, the surrounding antenna complexes contain xanthophylls (lutein, violaxanthin and neoxanthin) [PMID 1885603, 8444169]. In the chromoplasts of ripening fruits and flower petals, and in the chloroplasts of senescing leaves, the carotenoids are found in membranes or in oil bodies or other structures within the stroma.

This pathway: 

Lutein is a xanthophyll carotenoid abundant in green leafy vegetables such as spinach and kale, but also found in other organisms. Lutein is used as an antioxidant and for blue light absorption. In some fruits and flowers, such as marigolds lutein is covalently bound to one or more fatty acids. In animals lutein is found in egg yolks, fats and the corpus luteum (endocrine structure in mammals, involved in the production of the progestogens during pregnancy). It is also found in a concentrated area of the macula, a small area of the retina responsible for central vision.

Lutein is produced from δ-carotene in three steps via α-carotene and zeinoxanthin.

Steps:
1. δ-carotene => α-carotene (EC 5.5.1.19; RXN1F-148)
   no enzyme is linked to this step in the database
2. H+ + α-carotene + NADPH + oxygen => zeinoxanthin + NADP+ + H2O (EC 1.14.99; RXN-5961)
   enzyme: α-carotene β-ring hydroxlase, encoded by β-OHase 2 (AT5G52570.1); evidence: author statement, PMID 12782726
   enzyme: β-ring hydroxylase, encoded by β-OHase 1 (AT4G25700.1); evidence: author statement, PMID 12782726
   enzyme: AT4G15110, encoded by AT4G15110.1; evidence: computational
   enzyme: β-ring hydroxylase, encoded by LUT5 (AT1G31800.1); evidence: experimental, PMID 16492736
3. H+ + zeinoxanthin + NADPH + oxygen => lutein + NADP+ + H2O (EC 1.14.99.45; RXN-5962)
   enzyme: ε-ring hydroxylase, encoded by LUT1 (AT3G53130.1); evidence: experimental, PMID 14709673

Genes (5): BETA-OHASE 2, BETA-OHASE 1, CYP97B3, CYP97A3, LUT1
